6-bromo-3-(1-methyl-4-pyrazolyl)-5-(3-piperidinyl)-7-pyrazolo[1,5-a]pyrimidinamine
Type: chemical
Organism: Homo sapiens
Identifier: CHEBI:131165

Targets:
6-bromo-3-(1-methyl-4-pyrazolyl)-5-(3-piperidinyl)-7-pyrazolo[1,5-a]pyrimidinamine (chemical) down-regulates CDK2 by chemical inhibition. Other
6-bromo-3-(1-methyl-4-pyrazolyl)-5-(3-piperidinyl)-7-pyrazolo[1,5-a]pyrimidinamine (chemical) down-regulates CHEK1 by chemical inhibition. Other
6-bromo-3-(1-methyl-4-pyrazolyl)-5-(3-piperidinyl)-7-pyrazolo[1,5-a]pyrimidinamine (chemical) down-regulates CHEK2 by chemical inhibition. Other